# The Salmonella Transmembrane Effector of the SPI-2 Type III Secretion System, SteD, (SteD) Family (TC 8.A.198)

Transporter Classification Database family. Class 8: Accessory Factors Involved in Transport; subclass 8.A: Auxiliary transport proteins.

The Salmonella Transmembrane Effector of the SPI-2 Type III Secretion System, SteD, (SteD) Family SteD is a transmembrane effector of the Salmonella SPI-2 type III secretion system that inhibits T cell activation by reducing the amounts of at least three proteins - the major histocompatibility complex II (MHCII), CD86 and CD97 - from the surface of antigen-presenting cells (Godlee et al. 2022). SteD specifically localizes to the trans-Golgi network (TGN) and MHCII compartments. The targeting, membrane integration and trafficking of SteD have been studied, and distinct regions of SteD that are required for these processes have been determined. Godlee et al. 2022 showed that SteD integrates into membranes of the ER/Golgi through a two-step mechanism of membrane recruitment from the cytoplasm followed by integration. SteD then migrates to and accumulates within the TGN. From there, it hijacks the host adaptor protein (AP)1-mediated trafficking pathway from the TGN to MHCII compartments. AP1 binding and post-TGN trafficking require a short sequence in the N-terminal cytoplasmic tail of SteD that resembles the AP1-interacting dileucine sorting signal, but in inverted orientation, suggesting convergent evolution.